Bcl2l1-Dnm1l complex
Rattus norvegicus, CORUM

Formation of the Bclx-Drp1 complex is necessary for the enhanced rate of vesicle endocytosis produced by Bclx, providing a mechanism for presynaptic plasticity.

Synonyms: Bclx-Drp1 complex
Functions: synaptic vesicle endocytosis; synaptic vesicle membrane; regulation of synaptic plasticity
Cell line: brain
Purification: coimmunoprecipitation
Reference: PMID 23792689

Subunits (2):
- Dnm1l (dynamin 1-like): Dynamin-1-like protein
- Bcl2l1 (Bcl2-like 1): Bcl-2-like protein 1
